# NADPH oxidases
Class: enzyme

Members:
- dual oxidase 1: DUOX1 (dual oxidase 1)
- dual oxidase 2: DUOX2 (dual oxidase 2)
- NADPH oxidase 1: NOX1 (NADPH oxidase 1)
- cytochrome b-245 beta chain: CYBB (cytochrome b-245 beta chain)
- NADPH oxidase 3: NOX3 (NADPH oxidase 3)
- NADPH oxidase 4: NOX4 (NADPH oxidase 4)
- NADPH oxidase 5: NOX5 (NADPH oxidase 5)